IMP biosynthesis via de novo pathway in Leuconostoc mesenteroides subsp. mesenteroides (strain ATCC 8293 / DSM 20343 / BCRC 11652 / CCM 1803 / JCM 6124 / NCDO 523 / NBRC 100496 / NCIMB 8023 / NCTC 12954 / NRRL B-1118 / 37Y)

Class: Purine metabolism

Sub-pathway: 5-amino-1-(5-phospho-D-ribosyl)imidazole from N(2)-formyl-N(1)-(5-phospho-D-ribosyl)glycinamide
Step 1 of 2: Phosphoribosylformylglycinamidine synthase subunit PurL, gene purL (LEUM_0723), UniProt Q03Y89, EC 6.3.5.3
  N(2)-formyl-N(1)-(5-phospho-beta-D-ribosyl)glycinamide + L-glutamine + ATP + H2O = 2-formamido-N(1)-(5-O-phospho-beta-D-ribosyl)acetamidine + L-glutamate + ADP + phosphate + H(+) [RHEA:17129]
  Location: Cytoplasm
  Function: Part of the phosphoribosylformylglycinamidine synthase complex involved in the purines biosynthetic pathway. Catalyzes the ATP-dependent conversion of formylglycinamide ribonucleotide (FGAR) and glutamine to yield formylglycinamidine ribonucleotide (FGAM) and glutamate. The FGAM synthase complex is composed of three subunits. PurQ produces an ammonia molecule by converting glutamine to glutamate. PurL transfers the ammonia molecule to FGAR to form FGAM in an ATP-dependent manner. PurS interacts with PurQ and PurL and is thought to assist in the transfer of the ammonia molecule from PurQ to PurL.
  Evidence for the pathway: by sequence model

Sub-pathway: 5-formamido-1-(5-phospho-D-ribosyl)imidazole-4-carboxamide from 5-amino-1-(5-phospho-D-ribosyl)imidazole-4-carboxamide (10-formyl THF route)
Step 1 of 1: Bifunctional purine biosynthesis protein PurH, gene purH (LEUM_0727), UniProt Q03Y85, EC 2.1.2.3, 3.5.4.10
  (6R)-10-formyltetrahydrofolate + 5-amino-1-(5-phospho-beta-D-ribosyl)imidazole-4-carboxamide = 5-formamido-1-(5-phospho-D-ribosyl)imidazole-4-carboxamide + (6S)-5,6,7,8-tetrahydrofolate [RHEA:22192]
  IMP + H2O = 5-formamido-1-(5-phospho-D-ribosyl)imidazole-4-carboxamide [RHEA:18445]
  Evidence for the pathway: by sequence model

Sub-pathway: IMP from 5-formamido-1-(5-phospho-D-ribosyl)imidazole-4-carboxamide
Step 1 of 1: Bifunctional purine biosynthesis protein PurH, gene purH (LEUM_0727), UniProt Q03Y85, EC 2.1.2.3, 3.5.4.10
  (6R)-10-formyltetrahydrofolate + 5-amino-1-(5-phospho-beta-D-ribosyl)imidazole-4-carboxamide = 5-formamido-1-(5-phospho-D-ribosyl)imidazole-4-carboxamide + (6S)-5,6,7,8-tetrahydrofolate [RHEA:22192]
  IMP + H2O = 5-formamido-1-(5-phospho-D-ribosyl)imidazole-4-carboxamide [RHEA:18445]
  Evidence for the pathway: by sequence model
